A compound

## Properties
Formula: C28H40N7O18P3S
Exact mass: 887.1363
Mol weight: 887.64

## Reactions
Malonyl-CoA + this compound <=> 2 CoA + 4-Hydroxycoumarin + CO2 (R10173, EC 2.3.1.208)
this compound + NADH + H+ + Oxygen <=> Gentisyl-CoA + NAD+ + H2O (R11056, EC 1.14.13.209)
(Salicyl)adenylate + CoA <=> AMP + this compound (R12641, EC 6.2.1.65)
ATP + Salicylate + CoA <=> AMP + Diphosphate + this compound (R12642, EC 6.2.1.65)

The compound described above: 2-Hydroxybenzoyl-CoA
KEGG compound C20394
Also called: Salicoyl-CoA

## Cross-references
PubChem: 163312132
ChEBI: 32587
PDB-CCD: 2NE[PDBj]
